Lewis x antigen
KEGG glycan G00243
Also called: Tetraantennary neutral lactosaminoglycan; 3-Fucosyllactosamine; 3-FL; (Gal)1 (GlcNAc)1 (LFuc)1

[Properties]
  Mass: 529.5
  Composition: (Gal)1 (GlcNAc)1 (LFuc)1

[Classification]
  CD molecules > Carbohydrates
  Blood groups and carbohydrate antigens [br08110.html] > Lewis blood group
  Glycan epitopes [br08111.html]
  Cancer-associated carbohydrates [br08441.html] > Lewis / Cad antigen

[Cross-references]
  CCSD
  360 389 2465 2466 3543 4538 7784 7845 8901 10754 10780 11796 14058 14059 14142 14395 14881 15159 15266 15669 16716 17299 17515 17863 18403 19226 20093 20655 21240 22080 22083 22777 22967 23567 24780 24831 24996 25222 25242 25818 25837 26182 26753 28321 28521 28541 28577 28586 29466 29560 30801 31612 31648 32263 32810 32816 33033 33145 33903 33916 34675 34702 34847 34945 34979 34989 34990 35089 35240 35278 35711 35733 35764 35824 35853 35975 36230 36284 36295 36553 36755 36883 36907 36919 36943 36959 37026 37263 37463 38100 38178 38314 38376 38645 38701 40293 40356 40601 41899 42057 42748 42872 42933 43212 43449 43513 43767 43768 43810 44017 44220 44357 44363 44370 44452 44512 44878 45122 45866 46169 46190 46199 46376 46414 46448 46500 46549 46555 46707 46791 46809 46999 47007 47072 47144 47455 47804 47821 48384 48509 48545 48559 48913 48998 49119 49269 49349 49592 50144
  GlyTouCan: G01187XC
  JCGGDB: JCGG-STR007591

[References]
  Oda Y et al. A new fungal lectin recognizing alpha(1-6)-linked fucose in the N-glycan. J Biol Chem 278:32439-47 (2003) PMID:12788923
  Nyame AK et al. Immunity to schistosomiasis: glycans are potential antigenic targets for immune intervention. Exp Parasitol 104:1-13 (2003) PMID:12932753
  Umeda M et al. The occurrence of anti-3-fucosyllactosamine antibodies and their cross-reactive idiotopes in preimmune and immune mouse sera. J Immunol 137:3264-9 (1986) PMID:2430018
